Pathway figure: Biosynthesis pathway of bergamottin
Paper: Pharmacological Utilization of Bergamottin, Derived from Grapefruits, in Cancer Prevention and Therapy. Jeong-Hyeon Ko, et al. Int J Mol Sci. 2018 Dec;19(12):4048. PMC6321104, F2
